Reaction: ATP + Coenzyme A + Nonanoate <-> Diphosphate + AMP + Nonanoyl-CoA (SABIO-RK)

Arabidopsis thaliana: Acid--thiol ligases (EC 6.2.1), 4CLL9 (Q84P23). Source: Jasmonates meet fatty acids: functional analysis of a new acyl-coenzyme A synthetase family from Arabidopsis thaliana (PMID 18267944).
  - ATP + Coenzyme A + Nonanoate => Diphosphate + Nonanoyl-CoA + AMP; rate law Michaelis-Menten; recombinant; pH 7.5; concentration(ATP) 0.005 M, concentration(Coenzyme A) 0.0005 M, kcat/Km(Nonanoate) 9400 M^-1 s^-1, concentration(Nonanoate) 4e-06 to 0.0016 M, kcat 19.87 ± 9.68 s^-1, concentration(unknown compound) 0.002 to 0.008 mg/ml, Km(Nonanoate) 0.002125 ± 0.0017 M
Arabidopsis thaliana: Acid--thiol ligases (EC 6.2.1), 4CLL7 (Q9M0X9). Source: Jasmonates meet fatty acids: functional analysis of a new acyl-coenzyme A synthetase family from Arabidopsis thaliana (PMID 18267944).
  - Nonanoate + ATP + Coenzyme A => Diphosphate + Nonanoyl-CoA + AMP; rate law Michaelis-Menten; recombinant; pH 7.5; concentration(Nonanoate) 4e-06 to 0.0016 M, concentration(Coenzyme A) 0.0005 M, kcat 1.38 ± 0.12 s^-1, concentration(ATP) 0.005 M, concentration(unknown compound) 0.002 to 0.008 mg/ml, Km(Nonanoate) 6e-06 ± 1e-06 M, kcat/Km(Nonanoate) 2.307e+05 M^-1 s^-1
Arabidopsis thaliana: long-chain-fatty-acid---CoA ligase (EC 6.2.1.3), 4CLL9 (Q84P23). Source: A new type of peroxisomal acyl-coenzyme A synthetase from Arabidopsis thaliana has the catalytic capacity to activate biosynthetic precursors of jasmonic acid (PMID 15677481).
  - Coenzyme A + Nonanoate + ATP => Diphosphate + Nonanoyl-CoA + AMP; tissue leaf; rate law Michaelis-Menten; recombinant; pH 7.5; kcat/Km(Nonanoate) 9350 M^-1 s^-1, concentration(Nonanoate) 4e-06 to 0.0016 M, concentration(unknown compound) 0.002 to 0.008 mg/ml, concentration(Coenzyme A) 0.0005 M, Km(Nonanoate) 0.002125 ± 0.0017 M, concentration(ATP) 0.005 M, kcat 19.87 ± 9.68 s^-1
Arabidopsis thaliana: long-chain-fatty-acid---CoA ligase (EC 6.2.1.3), 4CLL7 (Q9M0X9). Source: A new type of peroxisomal acyl-coenzyme A synthetase from Arabidopsis thaliana has the catalytic capacity to activate biosynthetic precursors of jasmonic acid (PMID 15677481).
  - ATP + Nonanoate + Coenzyme A => AMP + Nonanoyl-CoA + Diphosphate; tissue leaf; rate law Michaelis-Menten; recombinant; pH 7.5; kcat/Km(Nonanoate) 2.306e+05 M^-1 s^-1, concentration(Nonanoate) 4e-06 to 0.0016 M, Km(Nonanoate) 6e-06 ± 1e-06 M, concentration(Coenzyme A) 0.0005 M, kcat 1.38 ± 0.12 s^-1, concentration(ATP) 0.005 M, concentration(unknown compound) 0.002 to 0.008 mg/ml